Enzyme: 2-furoyl-CoA dehydrogenase
EC 1.3.99.8
Class: Oxidoreductases > Acting on the CH-CH group of donors > With unknown physiological acceptors
Systematic name: 2-furoyl-CoA:acceptor 5-oxidoreductase (hydroxylating)
Also called: furoyl-CoA hydroxylase; 2-furoyl coenzyme A hydroxylase; 2-furoyl coenzyme A dehydrogenase; 2-furoyl-CoA:(acceptor) 5-oxidoreductase (hydroxylating)

Reaction:
  2-furoyl-CoA + H2O + acceptor = S-(5-hydroxy-2-furoyl)-CoA + reduced acceptor

Reactions in KEGG:
  2-Furoyl-CoA + Acceptor + H2O <=> S-(5-Hydroxy-2-furoyl)-CoA + Reduced acceptor (R02987)

Substrates:
  2-furoyl-CoA; H2O; acceptor

Products:
  S-(5-hydroxy-2-furoyl)-CoA; reduced acceptor

Pathways:
  Furfural degradation (map00365)
  Metabolic pathways (map01100)
  Microbial metabolism in diverse environments (map01120)

Comment:
  A copper protein. The oxygen atom of the -OH produced is derived from water, not O2; the actual oxidative step is probably dehydrogenation of a hydrated form -CHOH-CH2- to -C(OH)=CH-, which tautomerizes non-enzymically to -CO-CH2-, giving (5-oxo-4,5-dihydro-2-furoyl)-CoA. Methylene blue, nitro blue, tetrazolium and a membrane fraction from Pseudomonas putida can act as acceptors.

Orthologs:
  2-furoyl-CoA dehydrogenase FAD binding subunit (hmfB, K16878)
  2-furoyl-CoA dehydrogenase large subunit (hmfA, K16877)
  2-furoyl-CoA dehydrogenase 2Fe-2S iron sulfur subunit (hmfC, K16879)

History:
  EC 1.3.99.8 created 1976

References:
  Kitcher JP et al. Purification and properties of 2-furoyl-coenzyme A hydroxylase from Pseudomonas putida F2. Biochem J 130:121-32 (1972) PMID:4655411
